MNXR116802: RXN-11248.c

Reaction: 5,6-Dihydroxy-7-phenyl-1H-phenalen-1-one = Anigorufone
Not balanced or not checked.
Compounds:
- 5,6-Dihydroxy-7-phenyl-1H-phenalen-1-one (MNXM12071; chebi:188544), C19H12O3, charge 0, SMILES O=C1C=CC2=C3C1=CC=C(C1=CC=CC=C1)C3=C(O)C(O)=C2
- Anigorufone (MNXM8301; chebi:189798), C19H12O2, charge 0, SMILES O=C1C(O)=CC2=C3C(=CC=C2)C=CC(C2=CC=CC=C2)=C13

The same reaction in each source database:
- MetaCyc RXN-11248: lachnanthocarpone => anigorufone
- ModelSEED rxn21575 (RXN-11248.c): 1H-phenalen-1-one, 2,6-dihydroxy-9-phenyl- = 2-hydroxy-9-phenyl-phenalen-1-one
